Target: PRKCH
Organism: Homo sapiens
Identifier: C0HM02
Protein name: PRKCH upstream open reading frame 2

Regulation collected from pathway and interaction resources:
PRKCH (Protein kinase C eta type) acts on PRKCH [Kinexus, PhosphoPoint, PhosphoSite, iPTMnet; PMID 15964845, 18691976, 16973127]
PRKCH (PRKCH upstream open reading frame 2) acts on PRKCH [Kinexus, PhosphoSite, iPTMnet; PMID 15964845, 18691976, 16973127]
CREB1 (Cyclic AMP-responsive element-binding protein 1) activates PRKCH [SPIKE; PMID 20864035]
PDK1 ([Pyruvate dehydrogenase (acetyl-transferring)] kinase isozyme 1, mitochondrial) acts on PRKCH [Kinexus; PMID 18669648]
FOXP3 (Forkhead box protein P3) regulates transcription of PRKCH [HTRIdb; PMID 20554955]
HIF1A (Hypoxia-inducible factor 1-alpha) regulates transcription of PRKCH [HTRIdb, PAZAR, ReMap, DoRothEA confidence B; PMID 19828020]
STAT6 (Signal transducer and activator of transcription 6) regulates transcription of PRKCH [PAZAR; PMID 21828071]
hsa-miR-24-3p targets the mRNA of PRKCH [miRTarBase; PMID 27351203]
Small molecules without a cited paper, each acts on PRKCH: 11707110, 5291, 9829523 [CancerDrugsDB]
Binding partners, no direction known: ZBTB8OS [SPIKE; PMID 20936779]

Intercellular roles and location: intracellular, receptor
NetPath pathways: Gastrin; Oncostatin-M (OSM); Wnt